Reaction: H2O + ADP alpha-D-glucoside <-> AMP + D-Glucose 1-phosphate (SABIO-RK)

Arabidopsis thaliana: ADP-sugar diphosphatase (EC 3.6.1.21), NUDT14 (Q9SZ63). Source: Molecular characterization of organelle-type Nudix hydrolases in Arabidopsis (PMID 18815383).
  H2O + ADP alpha-D-glucoside => D-Glucose 1-phosphate + AMP; tissue leaf; cofactor Mg2+
  values for mutant without transit peptide N-terminal His-tagged, pH 8.0, 37.0 °C: Km(ADP alpha-D-glucoside) 1.235e-06 M, kcat(ADP alpha-D-glucoside) 16.7 s^-1, kcat/Km(ADP alpha-D-glucoside) 1.4e+04 M^-1 s^-1
Thermus thermophilus: ADP-ribose diphosphatase (EC 3.6.1.13), TTHA0528 (Q5SKW5). Source: Molecular mechanism of the Thermus thermophilus ADP-ribose pyrophosphatase from mutational and kinetic studies (PMID 15981998).
  ADP alpha-D-glucoside + H2O => AMP + D-Glucose 1-phosphate; rate law Michaelis-Menten; recombinant; pH 7.63, 25 °C; Km(ADP alpha-D-glucoside) 0.00316 ± 0.00063 M, concentration(ADP alpha-D-glucoside) 0 to 0.005 M, concentration(unknown compound) 5e-08 to 1e-07 M, kcat 9.1 ± 1.11 s^-1, kcat/Km(ADP alpha-D-glucoside) 2880 M^-1 s^-1